MNXR139835: (S)-6-hydroxynicotine oxidase

Reaction: 6-hydroxy-N-methylmyosmine (MNXM102107) + H2O2 (MNXM732620) = (S)-6-hydroxynicotine (MNXM1791) + O2 (MNXM735438)
Mass and charge balanced.
Compounds:
- 6-hydroxy-N-methylmyosmine (MNXM102107; chebi:87164), C10H13N2O, charge 1, SMILES C[NH+]1CCC=C1C1=CN=C(O)C=C1
- H2O2 (MNXM732620; chebi:16240), H2O2, charge 0, SMILES [H]OO[H]
- (S)-6-hydroxynicotine (MNXM1791; chebi:58182), C10H15N2O, charge 1, SMILES C[NH+]1CCC[C@H]1C1=CN=C(O)C=C1
- O2 (MNXM735438; chebi:15379), O2, charge 0, SMILES O=O
EC numbers: 1.5.3.5 ((S)-6-hydroxynicotine oxidase)

The same reaction in each source database:
- KEGG R11048: (S)-6-Hydroxynicotine + Oxygen <=> 5-(N-Methyl-4,5-dihydro-1H-pyrrol-2-yl)pyridin-2-ol + Hydrogen peroxide
- MetaCyc RXN-16526: (S)-6-hydroxynicotine + dioxygen => 6-hydroxy-N-methylmyosmine + hydrogen peroxide
- Rhea 46976: (S)-6-hydroxynicotine + O2 = 6-hydroxy-N-methylmyosmine + H2O2
- ModelSEED rxn47220: O2 + (S)-6-Hydroxynicotine = H2O2 + 6-hydroxy-N-methylmyosmine
